# BIN3
Organism: Homo sapiens
Identifier: Q9NQY0
Protein name: Bridging integrator 3

Regulation collected from pathway and interaction resources:
- AR (Androgen receptor) regulates transcription of BIN3 [HTRIdb; PMID 20610535]
- Binding partners, no direction known: DNMBP [HINT, IntAct, Lit-BM-17; PMID 33961781, 35271311, 18654987, 26186194]

Intercellular roles and location: intracellular